MKI67
Organism: Homo sapiens
Identifier: P46013
Protein name: Proliferation marker protein Ki-67

Regulation collected from pathway and interaction resources:
1. CDK1 (Cyclin-dependent kinase 1) acts on MKI67 [BioGRID, HINT, HPRD, NetworKIN, PhosphoSite, iPTMnet, phosphoELM; PMID 10502411, 32707033, 17570479, 25012651]
2. ATR (Serine/threonine-protein kinase ATR) acts on MKI67 [SPIKE; PMID 17478428]
3. CDK2 (Cyclin-dependent kinase 2) acts on MKI67 [HPRD, NetworKIN, PhosphoSite, iPTMnet, phosphoELM; PMID 17570479]
4. PRKCB (Protein kinase C beta type) acts on MKI67 [HPRD, PhosphoPoint; PMID 10502411]
5. Signalling regulators without a cited paper, each acts on MKI67: AURKB, CHEK1 [HPRD, PhosphoSite, iPTMnet, phosphoELM]
6. TP53 (Cellular tumor antigen p53) represses transcription of MKI67 [ExTRI, GEREDB, NTNU.Curated, PAZAR, RegNetwork, TRED, TRRUST, DoRothEA confidence A; PMID 10365096, 11713584, 14675138, 15217513, 16258956, 21611785]
7. SP1 (Transcription factor Sp1) induces transcription of MKI67 [ExTRI, NTNU.Curated; PMID 20963645, 21611785, 22125028, 22890831]
8. E2F4 (Transcription factor E2F4) induces transcription of MKI67 [DoRothEA-A, HTRIdb, PAZAR, ReMap, RegNetwork, TRED, DoRothEA confidence A; PMID 17531812]
9. FOXP3 (Forkhead box protein P3) regulates transcription of MKI67 [HTRIdb; PMID 20554955]
10. IRF1 (Interferon regulatory factor 1) represses transcription of MKI67 [ExTRI, NTNU.Curated; PMID 22890831]
11. PRDM1 (PR domain zinc finger protein 1) induces transcription of MKI67 [ExTRI, NTNU.Curated, PAZAR, TRRUST, DoRothEA confidence D; PMID 20530581]
12. SATB1 (DNA-binding protein SATB1) induces transcription of MKI67 [TRRUST, DoRothEA confidence D; PMID 22839214]
13. SOX2 (Transcription factor SOX-2) represses transcription of MKI67 [TRRUST, DoRothEA confidence D; PMID 20739473]
14. hsa-miR-132 targets the mRNA of MKI67 [ncRDeathDB; PMID 25676267]
15. hsa-miR-132* targets the mRNA of MKI67 [ncRDeathDB; PMID 25676267]
16. hsa-miR-21 targets the mRNA of MKI67 [ncRDeathDB; PMID 21426775]
17. hsa-miR-21* targets the mRNA of MKI67 [ncRDeathDB; PMID 21426775]
18. Small molecules without a cited paper, each acts on MKI67: 46220502, 5329102 [CancerDrugsDB]
19. Phosphorylation at Ser357 by CDK2 [HPRD, PhosphoSite, phosphoELM]
20. Phosphorylation at Ser374 by AURKB [HPRD, PhosphoSite, phosphoELM]
21. Phosphorylation at Ser538 by AURKB [HPRD, PhosphoSite, phosphoELM]
22. Phosphorylation at Thr761 by CDK1 [HPRD, PhosphoSite, phosphoELM]
23. Phosphorylation at Thr1764 by CHEK1 [HPRD, PhosphoSite, phosphoELM]
24. Phosphorylation at Thr1943 by CDK1 [PhosphoSite]
25. Binding partners, no direction known: ABL1 [DOMINO, SPIKE; PMID 17474147]; CBX1 [DIP, Lit-BM-17; PMID 11793364]; CBX3 [HINT, HPRD, Lit-BM-17, SPIKE; PMID 11793364, 12485163, 16713569]; CBX5 [HINT, HPRD; PMID 11793364, 12485163]; FYN [DOMINO, SPIKE; PMID 17474147]; KIF15 [DIP, DOMINO, HPRD, Lit-BM-17, SPIKE; PMID 10878014]; NIFK [DIP, DOMINO, HINT, HPRD, IntAct, Lit-BM-17, SPIKE; PMID 11342549, 16244663, 14659764, 26949251]; PPP1CC [HINT, LMPID; PMID 24366813, 27572260, 28330616, 33961781, 25012651]; SRC [DOMINO, SPIKE; PMID 17474147]

Intercellular roles and location: intracellular
NetPath pathways: Thymic stromal lymphopoietin (TSLP)